Pathway: tricarboxylic acid cycle
Organism: Rhizobium etli (strain CIAT 652)

Class: Carbohydrate metabolism

Sub-pathway: succinate from succinyl-CoA (ligase route)
Step 1 of 1: Succinate--CoA ligase [ADP-forming] subunit beta, gene sucC (RHECIAT_CH0004173), UniProt B3PQ90, EC 6.2.1.5
  succinyl-CoA + ADP + phosphate => succinate + ATP + CoA [RHEA:17661]
  succinyl-CoA + GDP + phosphate => GTP + succinate + CoA [RHEA:22120]
  Cofactors: Mg(2+)
  Function: Succinyl-CoA synthetase functions in the citric acid cycle (TCA), coupling the hydrolysis of succinyl-CoA to the synthesis of either ATP or GTP and thus represents the only step of substrate-level phosphorylation in the TCA. The beta subunit provides nucleotide specificity of the enzyme and binds the substrate succinate, while the binding sites for coenzyme A and phosphate are found in the alpha subunit.
  Evidence for the pathway: by sequence model
